Organism: Homo sapiens

Regulation collected from pathway and interaction resources:
ISL1 (Insulin gene enhancer protein ISL-1) induces transcription of [this gene product] [ExTRI, NTNU.Curated; PMID 22595886]

Intercellular roles and location: extracellular, intracellular, receptor, transmembrane, transporter

Target: SLC2A10
Identifier: O95528
Protein name: Solute carrier family 2, facilitated glucose transporter member 10